OptFlux repository model iCY1106: Metabolism of Cofactors and Vitamins:Lipoic acid metabolism
Organism: an organism that the file does not name
7 reactions and 3 genes.

- 2 s-adenosyl-l-methionine + 2 sulfur + octanoyl-[acp] → 2 L-methionine + Lipoyl-[acp] + 2 5'-deoxyadenosine in the mitochondrion. lipoyl synthase (EC 2.8.1.8), encoded by MA-213-405.
- Lipoyl-[acp] + Apoprotein → H+ + Protein N6-(lipoyl)lysine + acyl-carrier protein in the mitochondrion. lipoyl(octanoyl) transferase (EC 2.3.1.181), encoded by MA-067-119.
- 2 s-adenosyl-l-methionine + 2 sulfur + octanoyl-[acp] ⇌ 2 L-methionine + Lipoyl-[acp] + 2 5'-deoxyadenosine in the cytoplasm. lipoyl synthase (EC 2.8.1.8), encoded by MA-213-405.
- octanoyl-[acp] + Apoprotein → H+ + Protein N6-(octanoyl)lysine + acyl-carrier protein in the mitochondrion. lipoyl(octanoyl) transferase (EC 2.3.1.181), encoded by MA-067-119.
- 2 s-adenosyl-l-methionine + 2 sulfur + Protein N6-(octanoyl)lysine → 2 L-methionine + 2 5'-deoxyadenosine + Protein N6-(lipoyl)lysine in the mitochondrion. lipoyl synthase (EC 2.8.1.8), encoded by MA-213-405.
- adenosine 5'-triphosphate + H+ + Lipoate → diphosphate + Lipoyl-AMP in the cytoplasm. lipoate-protein ligase A (EC 2.7.7.63), encoded by MA-182-311.
- Lipoyl-AMP + Apoprotein → 2 H+ + adenosine 5'-monophosphate + Protein N6-(lipoyl)lysine in the cytoplasm. lipoate-protein ligase A (EC 2.7.7.63), encoded by MA-182-311.